A biosynthetic gene cluster
Organism: Fusarium sp. (NCBI taxon 29916)
Biosynthetic class: PKS
Locus: LC516401.1, positions 1-24500. Evidence linking the locus to the compound: Knock-out studies
Annotation: completeness unknown, quality questionable.

Genes, in cluster order
g429 (BBU37364.1; 760 aa, + strand): hypothetical protein
g430 (BBU37365.1; 571 aa, - strand): P450 monooxygenase. predicted role: biosynthetic, additional; domains p450
g431 (BBU37366.1; 456 aa, + strand): HMG-CoA synthase. predicted role: biosynthetic, additional
g432 (BBU37367.1; 382 aa, + strand): Myb-like transcription factor
g433 (BBU37368.1; 2510 aa, + strand): polyketide synthase. predicted role: biosynthetic; domain order PKS_KS(Iterative-KS) - PKS_AT - PKS_DH - cMT - PKS_ER - PKS_KR - PKS_PP
g434 (BBU37369.1; 339 aa, - strand): fungal exporter
g435 (BBU37370.1; 285 aa, - strand): hypothetical protein

References: PMID 32139880

This cluster makes fusarubin, 1233A, 1233B, NG-391 and 1 more (MIBiG BGC0002525).

Compounds
fusarubin: SMILES CC1(CC2=C(CO1)C(=C3C(=O)C=C(C(=O)C3=C2O)OC)O)O; database ids pubchem:73421
1233A: SMILES CC(=CC(=O)O)C=C(C)CC(C)CCCCC1OC(=O)C1CO; database ids pubchem:6440895, npatlas:NPA032750
1233B: SMILES CC(=CC(=O)O)C=C(C)CC(C)CCCCC(O)C(CO)C(=O)O; database ids pubchem:10405119, npatlas:NPA032751
NG-391: SMILES C/C=C(\C=C(/C)\C=C\C=C\C=C(/C)\C(=O)[C@@]12[C@@H](O1)[C@](NC2=O)(CCO)O)/C(=O)OC; database ids npatlas:NPA004762
lucilactaene: SMILES C/C=C(\C=C(/C)\C=C\C=C\C=C(/C)\C(=O)[C@@H]1[C@@H]2[C@@](CCO2)(NC1=O)O)/C(=O)OC; database ids npatlas:NPA009844